Published model iMO1056: Riboflavin metabolism
Organism: Pseudomonas aeruginosa PAO1
1 reaction and 2 genes.
The model file names no subsystems; reactions are grouped by the subsystem or pathway that their identifiers have in BiGG, VMH, KEGG or MetaCyc, so a group may be only a fragment of its pathway.

1. GTP cyclohydrolase II
   GTP + 3 H2O -> 2,5-Diamino-6-hydroxy-4-(5'-phosphoribosylamino)-pyrimidine + Formate + 2 H+ + Diphosphate  (cytosol)
   Genes: ribB [PA4054] or ribA [PA4047]

Genes: ribB, ribA